Reaction: beta-D-galactose (MNXM112) + Lactosyl-Ceramides (MNXM527861) = D-GALACTOSYL-D-GALACTOSYL-D-GLUCOSYL-N-A (MNXM507474) + H2O (WATER)
Not balanced or not checked.

The same reaction in each source database:
- ModelSEED: H2O + D-GALACTOSYL-D-GALACTOSYL-D-GLUCOSYL-N-A = beta D-Galactose + Lactosyl-Ceramides

Names: trihexosylceramide alpha-galactosidase; 3.2.1.47-RXN.c; alpha-D-galactosyl-(1->4)-beta-D-galactosyl-(1->4)-beta-D-glucosyl-(1<->1)-ceramide galactohydrolase; ceramide trihexosidase; ceramidetrihexosidase; ceramidetrihexoside alpha-galactosidase; galactosylgalactosylglucosylceramidase; trihexosyl ceramide galactosidase
EC numbers: 3.2.1.47 (Transferred entry: 3.2.1.22)
Source identifiers: ModelSEED rxn17965
MetaNetX MNXR174360
